An enzyme

[Reaction]
(2E,6E)-farnesyl diphosphate = (1R,4R,5S)-(-)-guaia-6,10(14)-diene + diphosphate

[Reactions in KEGG]
trans,trans-Farnesyl diphosphate <=> (1R,4R,5S)-(-)-Guaia-6,10(14)-diene + Diphosphate (R11830)

[Substrates]
(2E,6E)-farnesyl diphosphate

[Products]
(1R,4R,5S)-(-)-guaia-6,10(14)-diene; diphosphate

Name of this enzyme: (1R,4R,5S)-(-)-guaia-6,10(14)-diene synthase
EC 4.2.3.165
Class: Lyases > Carbon-oxygen lyases > Acting on phosphates
Systematic name: (2E,6E)-farnesyl-diphosphate diphosphate-lyase [cyclizing, (1R,4R,5S)-(-)-guaia-6,10(14)-diene-forming]
Also called: STC5 (gene name)

[Comment]
The original enzyme (STC5) from the fungus Fusarium fujikuroi is inactive because of a critically naturally occuring mutation that leads to an asparagine to lysine exchange in the NSE (Asn-Ser-Glu) triad, a highly conserved motif of type I terpene cyclases. Sequence correction by site-directed mutagenesis (K288N) restores activity.

[History]
EC 4.2.3.165 created 2017

[References]
Burkhardt I et al. Mechanistic Characterisation of Two Sesquiterpene Cyclases from the Plant Pathogenic Fungus Fusarium fujikuroi. Angew Chem Int Ed Engl 55:8748-51 (2016) PMID:27294564
